Identification of lineariifolianoid A as a novel dual NFAT1 and MDM2 inhibitor for human cancer therapy
Identification of lineariifolianoid A as a novel dual NFAT1 and MDM2 inhibitor for human cancer therapy. Jiang-Jiang Qin, et al. J Biomed Res. 2016 Jul;30(4):322-333. PMC4946323, Fig. 7

LinA inhibits cancer cell growth and induces cell cycle arrest and apoptosis by inhibiting the NFAT1-MDM2 pathway and modulating the expression of key proteins involved in regulating cell cycle progression, apoptosis, and DNA damage.

Text mining of the figure suggests these Homo sapiens genes: MDM2, CDK2, CDK6, CDK4, CCND1, ATR, BAX
